E2F4: innate immunity interactions
Curated in InnateDB. Organism: Homo sapiens.

Complex of 3 interactors (physical association; BRCA1 dna). chromatin immunoprecipitation assays, epithelial cell, breast adenocarcinoma cell line, PMID 16357170
E2F4 interacts with BECN1 (physical association; BECN1 dna). chromatin immunoprecipitation assay, epithelial cell, cervical cancer cell line, PMID 11564866
E2F4 interacts with BRCA1 (transcriptional regulation; BRCA1 dna). chromatin immunoprecipitation assays, epithelial cell, breast adenocarcinoma cell line, PMID 16357170
E2F4 interacts with DIRAS3 (physical association; DIRAS3 dna). unspecified method, PMID 16158053; electrophoretic mobility supershift assay, epithelial cell, ovary adenocarcinoma cell line, PMID 16638845; chromatin immunoprecipitation assay, epithelial cell, ovary adenocarcinoma cell line, PMID 16638845
E2F4 interacts with DRAM1 (physical association; DRAM1 dna). chromatin immunoprecipitation assay, epithelial cell, osteosarcoma cell line, PMID 18408756
E2F4 interacts with PA2G4 (physical association; PA2G4 dna). chromatin immunoprecipitation assay, keratinocyte, PMID 21085677
E2F4 interacts with SNX19 (physical association; SNX19 dna). chromatin immunoprecipitation assay, epithelial cell, cervical cancer cell line, PMID 11564866
E2F4 interacts with SUZ12 (physical association; SUZ12 dna). chromatin immunoprecipitation assay, epithelial cell, cervical cancer cell line, PMID 11564866
E2F4 interacts with ULK1 (physical association). chromatin immunoprecipitation assay, epithelial cell, osteosarcoma cell line, PMID 18408756
EP300 interacts with E2F4 (physical association; E2F4 dna). chromatin immunoprecipitation assays, T cell, T-lymphocyte cell line, PMID 15286281